# N-Glycolylmuramic acid
KEGG compound C21053
Also called: 2-Glycolylamido-3-O-[(R)-1-carboxyethyl]-2-deoxy-D-glucopyranose

Properties:
* Formula: C11H19NO9
* Exact mass: 309.1060
* Mol weight: 309.27

Cross-references:
* PubChem: 254816278
* ChEBI: 182961
